Biomass and maintenance functions in Escherichia coli BL21(DE3)
Subsystem of iECD_1391, a genome-scale metabolic model of Escherichia coli BL21(DE3). It holds 4 reactions and 2 genes.

- 0.000223 10-Formyltetrahydrofolate [cytosol] + 0.000223 2-Demethylmenaquinol 8 [cytosol] + 2.5e-05 [2Fe-2S] iron-sulfur cluster [cytosol] + 0.000248 [4Fe-4S] iron-sulfur cluster [cytosol] + 0.000223 5-Methyltetrahydrofolate [cytosol] + 0.000279 Acetyl-CoA [cytosol] + 0.000223 Adenosylcobalamin [cytosol] + 0.499149 L-Alanine [cytosol] + 0.000223 S-Adenosyl-L-methionine [cytosol] + 0.28742 L-Arginine [cytosol] + 0.234232 L-Asparagine [cytosol] + 0.234232 L-Aspartate [cytosol] + 54.12 ATP [cytosol] + 0.000116 Bis-molybdopterin guanine dinucleotide [cytosol] + 2e-06 Biotin [cytosol] + 0.004952 Calcium [cytosol] + 0.000223 Chorismate [cytosol] + 0.004952 Chloride [cytosol] + 0.002944 Cardiolipin (tetrahexadecanoyl, n-C16:0) [periplasm] + 0.00229 Cardiolipin (tetrahexadec-9-enoyl, n-C16:1) [periplasm] + 0.00118 Cardiolipin (tetraoctadec-11-enoyl, n-C18:1) [periplasm] + 0.000168 CoA [cytosol] + 2.4e-05 Co2+ [cytosol] + 0.008151 Core oligosaccharide lipid A [extracellular space] + 0.129799 CTP [cytosol] + 0.000674 Copper [cytosol] + 0.088988 L-Cysteine [cytosol] + 0.024805 DATP [cytosol] + 0.025612 DCTP [cytosol] + 0.025612 DGTP [cytosol] + 0.024805 DTTP [cytosol] + 0.000223 Enterochelin [cytosol] + 0.000223 FAD [cytosol] + 0.006388 Fe2+ [cytosol] + 0.007428 Iron (Fe3+) [cytosol] + 0.255712 L-Glutamine [cytosol] + 0.255712 L-Glutamate [cytosol] + 0.595297 Glycine [cytosol] + 0.154187 Glycogen [cytosol] + 0.000223 Reduced glutathione [cytosol] + 0.209121 GTP [cytosol] + 48.7529 H2O [cytosol] + 0.000223 Heme O [cytosol] + 0.092056 L-Histidine [cytosol] + 0.282306 L-Isoleucine [cytosol] + 0.18569 Potassium [cytosol] + 0.437778 L-Leucine [cytosol] + 3e-06 Lipoate (protein bound) [cytosol] + 0.333448 L-Lysine [cytosol] + 3.1e-05 Malonyl CoA [cytosol] + 0.149336 L-Methionine [cytosol] + 0.008253 Magnesium [cytosol] + 0.000223 5,10-Methylenetetrahydrofolate [cytosol] + 0.000658 Manganese [cytosol] + 7e-06 Molybdate [cytosol] + 7e-06 Molybdopterin cytosine dinucleotide [cytosol] + 7e-06 Molybdopterin guanine dinucleotide [cytosol] + 0.000223 Menaquinol 8 [cytosol] + 0.001345 Two linked disacharide tripeptide murein units (uncrosslinked, middle of chain) [periplasm] + 0.000605 Two disacharide linked murein units, tripeptide crosslinked tetrapeptide (A2pm->D-ala) (middle of chain) [periplasm] + 0.005381 Two linked disacharide tetrapeptide murein units (uncrosslinked, middle of chain) [periplasm] + 0.005448 Two disacharide linked murein units, tetrapeptide corsslinked tetrapeptide (A2pm->D-ala) (middle of chain) [periplasm] + 0.000673 Three disacharide linked murein units (tetrapeptide crosslinked tetrapeptide (A2pm->D-ala) & tetrapeptide corsslinked tetrapeptide (A2pm->D-ala)) (middle of chain) [periplasm] + 0.001787 NAD+ [cytosol] + 4.5e-05 NADH [cytosol] + 0.000112 NADP+ [cytosol] + 0.000335 NADPH [cytosol] + 0.012379 Ammonium [cytosol] + 0.000307 Nickel [cytosol] + 0.012366 Phosphatidylethanolamine (dihexadecanoyl, n-C16:0) [cytosol] + 0.031798 Phosphatidylethanolamine (dihexadecanoyl, n-C16:0) [periplasm] + 0.009618 Phosphatidylethanolamine (dihexadec-9enoyl, n-C16:1) [cytosol] + 0.024732 Phosphatidylethanolamine (dihexadec-9enoyl, n-C16:1) [periplasm] + 0.004957 Phosphatidylethanolamine (dioctadec-11-enoyl, n-C18:1) [cytosol] + 0.012747 Phosphatidylethanolamine (dioctadec-11-enoyl, n-C18:1) [periplasm] + 0.005707 Phosphatidylglycerol (dihexadecanoyl, n-C16:0) [cytosol] + 0.004892 Phosphatidylglycerol (dihexadecanoyl, n-C16:0) [periplasm] + 0.004439 Phosphatidylglycerol (dihexadec-9-enoyl, n-C16:1) [cytosol] + 0.003805 Phosphatidylglycerol (dihexadec-9-enoyl, n-C16:1) [periplasm] + 0.002288 Phosphatidylglycerol (dioctadec-11-enoyl, n-C18:1) [cytosol] + 0.001961 Phosphatidylglycerol (dioctadec-11-enoyl, n-C18:1) [periplasm] + 0.180021 L-Phenylalanine [cytosol] + 0.000223 Protoheme [cytosol] + 0.214798 L-Proline [cytosol] + 0.03327 Putrescine [cytosol] + 0.000223 Pyridoxal 5'-phosphate [cytosol] + 0.000223 Ubiquinol-8 [cytosol] + 0.000223 Riboflavin [cytosol] + 0.209684 L-Serine [cytosol] + 0.000223 Siroheme [cytosol] + 0.004126 Sulfate [cytosol] + 0.006744 Spermidine [cytosol] + 9.8e-05 Succinyl-CoA [cytosol] + 0.000223 5,6,7,8-Tetrahydrofolate [cytosol] + 0.000223 Thiamine diphosphate [cytosol] + 0.246506 L-Threonine [cytosol] + 0.055234 L-Tryptophan [cytosol] + 0.133993 L-Tyrosine [cytosol] + 5.5e-05 Undecaprenyl diphosphate [cytosol] + 0.140101 UTP [cytosol] + 0.411184 L-Valine [cytosol] + 0.000324 Zinc [cytosol] → 53.95 ADP [cytosol] + 53.95 H+ [cytosol] + 53.9459 Phosphate [cytosol] + 0.749831 Diphosphate [cytosol]. E. coli biomass objective function (iJO1366) - WT - with 53.95 GAM estimate, no gene assigned.
- 0.000223 10-Formyltetrahydrofolate [cytosol] + 2.6e-05 [2Fe-2S] iron-sulfur cluster [cytosol] + 0.000223 2-Octaprenyl-6-hydroxyphenol [cytosol] + 0.00026 [4Fe-4S] iron-sulfur cluster [cytosol] + 0.513689 L-Alanine [cytosol] + 0.000223 S-Adenosyl-L-methionine [cytosol] + 0.295792 L-Arginine [cytosol] + 0.241055 L-Asparagine [cytosol] + 0.241055 L-Aspartate [cytosol] + 54.1248 ATP [cytosol] + 0.000122 Bis-molybdopterin guanine dinucleotide [cytosol] + 2e-06 Biotin [cytosol] + 0.005205 Calcium [cytosol] + 0.005205 Chloride [cytosol] + 0.000576 CoA [cytosol] + 2.5e-05 Co2+ [cytosol] + 0.133508 CTP [cytosol] + 0.000709 Copper [cytosol] + 0.09158 L-Cysteine [cytosol] + 0.026166 DATP [cytosol] + 0.027017 DCTP [cytosol] + 0.027017 DGTP [cytosol] + 0.026166 DTTP [cytosol] + 0.000223 FAD [cytosol] + 0.006715 Fe2+ [cytosol] + 0.007808 Iron (Fe3+) [cytosol] + 0.26316 L-Glutamine [cytosol] + 0.26316 L-Glutamate [cytosol] + 0.612638 Glycine [cytosol] + 0.215096 GTP [cytosol] + 48.6015 H2O [cytosol] + 0.094738 L-Histidine [cytosol] + 0.290529 L-Isoleucine [cytosol] + 0.195193 Potassium [cytosol] + 0.019456 KDO(2)-lipid IV(A) [extracellular space] + 0.450531 L-Leucine [cytosol] + 0.343161 L-Lysine [cytosol] + 0.153686 L-Methionine [cytosol] + 0.008675 Magnesium [cytosol] + 0.000223 5,10-Methylenetetrahydrofolate [cytosol] + 0.000691 Manganese [cytosol] + 7e-06 Molybdate [cytosol] + 0.013894 Two disacharide linked murein units, pentapeptide crosslinked tetrapeptide (A2pm->D-ala) (middle of chain) [periplasm] + 0.001831 NAD+ [cytosol] + 0.000447 NADP+ [cytosol] + 0.013013 Ammonium [cytosol] + 0.000323 Nickel [cytosol] + 0.017868 Phosphatidylethanolamine (dihexadecanoyl, n-C16:0) [cytosol] + 0.045946 Phosphatidylethanolamine (dihexadecanoyl, n-C16:0) [periplasm] + 0.054154 Phosphatidylethanolamine (dihexadec-9enoyl, n-C16:1) [cytosol] + 0.02106 Phosphatidylethanolamine (dihexadec-9enoyl, n-C16:1) [periplasm] + 0.185265 L-Phenylalanine [cytosol] + 0.000223 Protoheme [cytosol] + 0.221055 L-Proline [cytosol] + 0.000223 Pyridoxal 5'-phosphate [cytosol] + 0.000223 Riboflavin [cytosol] + 0.215792 L-Serine [cytosol] + 0.000223 Siroheme [cytosol] + 0.004338 Sulfate [cytosol] + 0.000223 5,6,7,8-Tetrahydrofolate [cytosol] + 0.000223 Thiamine diphosphate [cytosol] + 0.253687 L-Threonine [cytosol] + 0.056843 L-Tryptophan [cytosol] + 0.137896 L-Tyrosine [cytosol] + 5.5e-05 Undecaprenyl diphosphate [cytosol] + 0.144104 UTP [cytosol] + 0.423162 L-Valine [cytosol] + 0.000341 Zinc [cytosol] → 53.95 ADP [cytosol] + 53.95 H+ [cytosol] + 53.9457 Phosphate [cytosol] + 0.773903 Diphosphate [cytosol]. E. coli biomass objective function (iJO1366) - core - with 53.95 GAM estimate, no gene assigned.
- ATP + H2O → ADP + H+ + Phosphate in the cytosol. ATP maintenance requirement (EC 3.6.1.5, 3.6.3.34, 3.6.3.20, 3.6.3.53, 3.6.3.8, 3.6.3.32, 3.6.4.12, 3.6.3.48, 3.6.3.40, 3.6.3.9, 3.6.3.23, 3.6.3.22, 3.6.3.54, 3.6.3.1, 3.6.1.8, 3.6.3.29, 3.6.3.17, 3.6.3.50, 3.6.3.39, 3.6.3.19, 3.6.3.4, 3.6.3.35, 3.6.3.16, 3.6.4.4, 3.6.3.37, 3.6.4.8, 3.6.3.31, 3.6.3.6, 3.6.4.5, 3.6.3.52, 3.6.3.2, 3.6.3.14, 3.6.3.51, 3.6.3.25, 3.6.3.38, 3.6.3.33, 3.6.3.43, 3.6.4.10, 3.6.4.13, 3.6.3.3, 3.6.3.10, 3.6.3.24, 3.6.3.44, 3.6.3.15, 3.6.3.5, 3.6.1.3, 3.6.1.15, 3.6.4.2, 3.6.4.3, 3.6.3.42, 3.6.3.11, 3.6.3.28, 3.6.3.30, 3.6.4.1, 3.6.4.11, 3.6.3.47, 3.6.4.6, 3.6.3.36, 3.6.3.21, 3.6.3.12, 3.6.3.18, 3.6.3.26, 3.6.3.27, 3.6.3.7, 3.6.4.9, 3.6.4.7, 3.6.3.46, 3.6.3.41, 3.6.3.49), no gene assigned.
- ATP + H2O → ADP + H+ + Phosphate in the cytosol. Nucleoside-triphosphatase (ATP) (EC 3.6.1.5, 3.6.3.34, 3.6.3.20, 3.6.3.53, 3.6.3.8, 3.6.3.32, 3.6.4.12, 3.6.3.48, 3.6.3.40, 3.6.3.9, 3.6.3.23, 3.6.3.22, 3.6.3.54, 3.6.3.1, 3.6.1.8, 3.6.3.29, 3.6.3.17, 3.6.3.50, 3.6.3.39, 3.6.3.19, 3.6.3.4, 3.6.3.35, 3.6.3.16, 3.6.4.4, 3.6.3.37, 3.6.4.8, 3.6.3.31, 3.6.3.6, 3.6.4.5, 3.6.3.52, 3.6.3.2, 3.6.3.14, 3.6.3.51, 3.6.3.25, 3.6.3.38, 3.6.3.33, 3.6.3.43, 3.6.4.10, 3.6.4.13, 3.6.3.3, 3.6.3.10, 3.6.3.24, 3.6.3.44, 3.6.3.15, 3.6.3.5, 3.6.1.3, 3.6.1.15, 3.6.4.2, 3.6.4.3, 3.6.3.42, 3.6.3.11, 3.6.3.28, 3.6.3.30, 3.6.4.1, 3.6.4.11, 3.6.3.47, 3.6.4.6, 3.6.3.36, 3.6.3.21, 3.6.3.12, 3.6.3.18, 3.6.3.26, 3.6.3.27, 3.6.3.7, 3.6.4.9, 3.6.4.7, 3.6.3.46, 3.6.3.41, 3.6.3.49), encoded by hscC [ECD_00616] or yjeQ [ECD_04031].